Pathway figure: Main signaling pathways responsible for therapeutic resistance mediated by the tumor environment
Paper: Adaptive Mechanisms of Tumor Therapy Resistance Driven by Tumor Microenvironment. Peijie Wu, et al. Front Cell Dev Biol. 2021;9:641469. PMC7957022, F5
Candidate Homo sapiens genes, from OCR of the figure and alias matching: KRAS, TRAF6, LDHA, STAT3, MTOR
Candidate Mus musculus genes, from OCR of the figure and alias matching: Kras, Traf6, Ldha, Stat3, Notch3, Mtor

Caption: The main signaling pathways responsible for therapeutic resistance mediated by the tumor environment. Tumor cells can adaptively inhibit oncogenic AKT, which induces the secretion of inflammatory molecules such as IL-6/8, and EVs to restrict damage during therapy. The ATM-TRAF6-TAK1 axis related with DNA damage may also be involved in resistance. Some metabolites, such as lactate, in the TME have been reported to activate the mTOR pathway through glutamine metabolic pathways, inducing resistance to VEGF inhibitors. In addition, the STAT3 pathway may also rapidly respond to cytokines, promoting the secretion of exosomes, by upregulating Rab and increasing anti-apoptotic signaling in the TME. IL-6 and exosomes derived from the stroma deliver Jag1, Notch ligand, and Notch3 activate the Notch pathway to trigger resistance.
